Changes in the photosynthetic electron transfer chain, Calvin cycle, and biosynthesis pathway of sucrose and starch in response to rapid changes in temperature in M
Differential Proteomic Analysis Reveals the Effect of Calcium on Malus baccata Borkh. Leaves under Temperature Stress. Lijie Li, et al. Int J Mol Sci. 2017 Aug;18(8):1755. PMC5578145, F8

Changes in the photosynthetic electron transfer chain, Calvin cycle, and biosynthesis pathway of sucrose and starch in response to rapid changes in temperature in M. baccata leaves. The red box represents a protein only upregulated at 20 °C as compared to that at 5 °C. Green boxes indicate proteins only downregulated at 0 °C as compared to that at 5 °C. Oxford blue boxes indicate proteins downregulated at both 20 and 0 °C as compared to that at 5 °C. The light blue box indicates a protein only downregulated under calcium treatment at 0 °C. The orange box represents a protein upregulated at both 20 °C as compared to that at 5 °C, and under calcium treatment at 0 °C. AGPase, ADP-glucose pyrophosphorylase; Cytb6, cytochrome b6; Cytf, cytochrome f; FNR, ferrdoxin-NDAP + reductase; GAPDH, glyceraldehyde-3-phosphate dehydrogenase; GBSS, granule-bound starch synthase; LHCI, PSI light-harvesting complex; OEC, oxygen-evolving complex; PC, plastocyanin; Pheo, pheophytin; PQ, plastoquinone; PQH2, plastoquinol; PRK, phosphoribulokinase; and UGPase, UDP-glucose pyrophosphorylase.

Text mining of the figure suggests these Homo sapiens genes: GAPDH, FES, PC
